antibiotic G 418
Homo sapiens, Comparative Toxicogenomics Database, MeSH C010680

Antibiotic G 418 results in increased expression of protein mutant form:
- ATM (PMID 15498871)
- CFTR (PMID 17541014)
- KCNJ1 (PMID 12911542)
- SLC4A4 (PMID 18614622)

Antibiotic G 418 results in increased activity of protein:
- CASP3, CASP9 (PMID 15241557)
- HSF1 (PMID 34170685)

Antibiotic G 418 results in increased cleavage of protein:
- CAPN2, CASP12 (PMID 15241557)

Antibiotic G 418 results in decreased expression of mRNA:
- ABCB1 (PMID 20018165)

Antibiotic G 418 affects the localization of mRNA mutant form:
- GPX1 (PMID 28743738)

Antibiotic G 418 affects the expression of mRNA mutant form:
- MMUT (PMID 19427250)

Antibiotic G 418 results in increased expression of protein:
- SMN2 (PMID 19150990)

Antibiotic G 418 affects the localization of protein:
- UPF1 (PMID 28743738)

Interactions in context:
- ABCB1 protein results in increased transport of antibiotic G 418 (PMID 20018165)
- ABCC1 protein results in increased transport of antibiotic G 418 (PMID 20018165)
- ABCC2 protein results in increased transport of antibiotic G 418 (PMID 20018165)
- ABCC3 protein results in increased transport of antibiotic G 418 (PMID 20018165)
- antibiotic G 418 results in increased expression of and results in increased activity of AVPR2 protein mutant form (PMID 12414899, 14998935)
- benzyloxycarbonyl-leucyl-glutamyl-histidyl-aspartic acid fluoromethyl ketone inhibits the reaction [antibiotic G 418 results in increased activity of CASP9 protein] (PMID 15241557)
- antibiotic G 418 results in increased expression of and results in increased activity of F7 protein (PMID 16706976)
- [antibiotic G 418 co-treated with Gentamicins] affects the activity of MMUT protein mutant form (PMID 19427250)
- [antibiotic G 418 co-treated with Gentamicins] affects the expression of MMUT mRNA mutant form (PMID 19427250)
- antibiotic G 418 promotes the reaction [Gentamicins affects the expression of MMUT protein mutant form] (PMID 19427250)

Effects on cell and tissue processes:
- antibiotic G 418 results in increased translational readthrough, in Respiratory Mucosa, Cell Line (PMID 28743738)
- UPF1 protein promotes the reaction [antibiotic G 418 results in increased translational readthrough], in Respiratory Mucosa, Cell Line (PMID 28743738)
- UPF1 protein promotes the reaction [[antibiotic G 418 results in increased translational readthrough] which results in increased expression of CFTR protein mutant form], in Respiratory Mucosa, Cell Line (PMID 28743738)
- UPF2 protein promotes the reaction [antibiotic G 418 results in increased translational readthrough], in Respiratory Mucosa, Cell Line (PMID 28743738)
- UPF2 protein promotes the reaction [[antibiotic G 418 results in increased translational readthrough] which results in increased expression of CFTR protein mutant form], in Respiratory Mucosa, Cell Line (PMID 28743738)
- UPF3B protein promotes the reaction [antibiotic G 418 results in increased translational readthrough], in Respiratory Mucosa, Cell Line (PMID 28743738)
- UPF3B protein promotes the reaction [[antibiotic G 418 results in increased translational readthrough] which results in increased expression of CFTR protein mutant form], in Respiratory Mucosa, Cell Line (PMID 28743738)
